# NPVF signalling
Organism: Mus musculus
Source: CellChatDB v2

Ligand -> receptor pairs (+ joins subunits):
- Npvf -> Npffr1 (secreted signaling; PMID 29106375)
- Npvf -> Npffr2 (secreted signaling; PMID 29106375)

Ligand-side genes: Npvf (Pro-FMRFamide-related neuropeptide VF)
Receptor genes: Npffr1; Npffr2 (Neuropeptide FF receptor 2)